Pathway: tetrahydrofolate interconversion
Organism: Methanosarcina acetivorans (strain ATCC 35395 / DSM 2834 / JCM 12185 / C2A)

Class: One-carbon metabolism

Member: Bifunctional protein FolD, gene folD (MA_3519), UniProt Q8TK95, EC 1.5.1.5, 3.5.4.9
  (6R)-5,10-methylene-5,6,7,8-tetrahydrofolate + NADP(+) = (6R)-5,10-methenyltetrahydrofolate + NADPH [RHEA:22812]
  (6R)-5,10-methenyltetrahydrofolate + H2O = (6R)-10-formyltetrahydrofolate + H(+) [RHEA:23700]
  Function: Catalyzes the oxidation of 5,10-methylenetetrahydrofolate to 5,10-methenyltetrahydrofolate and then the hydrolysis of 5,10-methenyltetrahydrofolate to 10-formyltetrahydrofolate.
  Evidence for the pathway: by sequence model
Member: Serine hydroxymethyltransferase, gene glyA (MA_3520), UniProt Q8TK94, EC 2.1.2.1
  (6R)-5,10-methylene-5,6,7,8-tetrahydrofolate + glycine + H2O = (6S)-5,6,7,8-tetrahydrofolate + L-serine [RHEA:15481]
  Cofactors: pyridoxal 5'-phosphate
  Location: Cytoplasm
  Evidence for the pathway: by sequence model
